Methyl-Jasmonates (cpd27508) in ModelSEED biochemistry

formula C13H20O3, charge 0, mass 224.0; SMILES CC/C=C\CC1C(=O)CCC1CC(=O)OC; InChIKey GEWDNTWNSAZUDX-PLNGDYQASA-N

Synonyms: a jasmonate methyl ester; a jasmonic acid methyl ester; a methyl jasmonate; an MeJA

MetaCyc Methyl-Jasmonates

Formed in:
- S-Adenosyl-L-methionine + Jasmonic-Acids <=> S-Adenosyl-homocysteine + Methyl-Jasmonates (rxn21108, EC 2.1.1.141)
Consumed in:
- H2O + Methyl-Jasmonates <=> H+ + Methanol + Jasmonic-Acids (rxn21107, EC 3.1.1.1)